Curated chemical-gene interactions, Comparative Toxicogenomics Database
Organism: Homo sapiens

The compound results in decreased activity of protein:
- CYP2C8 (PMID 15601807)

Interactions in context:
- the compound binds to and results in decreased activity of AR protein (PMID 25752796)
- the compound binds to and results in increased activity of AR protein (PMID 25752796)
- [Estradiol co-treated with the compound] affects the activity of CAT protein (PMID 16584521)
- [Estradiol co-treated with the compound] affects the expression of FSHB protein (PMID 16584521)
- [Estradiol co-treated with the compound] affects the expression of LPO protein (PMID 16584521)
- the compound binds to and results in increased activity of PGR protein (PMID 25752796)
- the compound inhibits the reaction [SLC22A2 protein results in increased uptake of 4-(4-dimethylaminostyryl)-1-methylpyridinium] (PMID 21599003)

Effects on cell and tissue processes:
- [the compound co-treated with Testosterone] results in decreased spermatogenesis, in Testis (PMID 15535423)

Compound: Medroxyprogesterone (MeSH D008525)
